Reaction: diphosphate + Serinyl-AMP = ATP + L-serine
Not balanced or not checked.
Compounds:
- diphosphate (MNXM11; chebi:33019), HO7P2, charge -3, SMILES [H]OP(=O)([O-])OP(=O)([O-])[O-]
- Serinyl-AMP (MNXM169100; sabiorkM:28521)
- ATP (MNXM3; chebi:30616), C10H12N5O13P3, charge -4, SMILES NC1=NC=NC2=C1N=CN2[C@@H]1O[C@H](COP(=O)([O-])OP(=O)([O-])OP(=O)([O-])[O-])[C@@H](O)[C@H]1O
- L-serine (MNXM737787; chebi:33384), C3H7NO3, charge 0, SMILES [NH3+][C@@H](CO)C(=O)[O-]

The same reaction in each source database:
- SABIO-RK: ATP + Serine = Diphosphate + Serinyl-AMP

Names: amino acid--[acyl-carrier-protein] ligase
EC numbers: 6.2.1.n2 (amino acid--[acyl-carrier-protein] ligase)
Source identifiers: SABIO-RK 13189
MetaNetX MNXR131825
